4-Chlorophenylacetate (cpd01972) in ModelSEED biochemistry

formula C8H6ClO2, charge -1, mass 169.0; SMILES O=C([O-])Cc1ccc(Cl)cc1; InChIKey CDPKJZJVTHSESZ-UHFFFAOYSA-M

Synonyms: (4-chlorophenyl)acetate; 4-Chlorophenyl acetate; 4-Chlorophenyl acetic acid; 4-Chlorophenylacetic acid; 4-chlorophenyl acetate; 4-chlorophenyl acetic acid; 4-chlorophenylacetic acid

KEGG C03077; MetaCyc CPD-1786; ChEBI 16237

Formed in:
- 2 H2O + 4-Chlorobenzyl cyanide => NH3 + 4-Chlorophenylacetate (rxn02891, EC 3.5.5.5)
- DDM => 4-Chlorophenylacetate (rxn03770)
- 2-(4'-Chlorophenyl)-3,3-dichloropropenoate => 4-Chlorophenylacetate (rxn03771)
Consumed in:
- NADH + O2 + H+ + 4-Chlorophenylacetate => NAD + Homoprotocatechuate (rxn02368, EC 1.14.12.9)
- NADH + O2 + 4-Chlorophenylacetate => NAD + Cl- + Homoprotocatechuate (rxn06359, EC 1.14.12.9)